Reaction: Phosphatidylethanolamine(18:1(9Z)/18:3(9Z,12Z,15Z)) + H2O = (9Z,12Z,15Z)-octadecatrienoate + 1-Oleoylglycerophosphoethanolamine (Delta 9)
Not balanced or not checked.
Compounds:
- Phosphatidylethanolamine(18:1(9Z)/18:3(9Z,12Z,15Z)) (MNXM1093880; biggM:pe1819Z183n3)
- H2O (WATER; mnx:WATER), H2O, charge 0, SMILES [H]O[H]
- (9Z,12Z,15Z)-octadecatrienoate (MNXM1108303; chebi:32387), C18H29O2, charge -1, SMILES CC/C=C\C/C=C\C/C=C\CCCCCCCC(=O)[O-]
- 1-Oleoylglycerophosphoethanolamine (Delta 9) (MNXM9584; biggM:peole_hs), C23H46NO7P, charge 0, SMILES CCCCCCCC/C=C/CCCCCCCC(=O)OCC(O)COP(=O)(O)OCCN

The same reaction in each source database:
- BiGG: H+ + Alpha-Linolenic acid, C18:3, n-3 + 1-Acyl-sn-glycero-3-phosphoethanolamine (n-C18:1) = H2O H2O + Phosphatidylethanolamine(18:1(9Z)/18:3(9Z,12Z,15Z))

Names: Phospholipase A2 (18:1(9Z)/18:3(9Z,12Z,15Z)) (phosphatidylethanolamine)

Source identifiers: BiGG PLA2PE_OLE_ALNA_c
MetaNetX MNXR160997
